Caption: A schematic diagram for the role of Glrx1 in regulation of IKKα and IKKβ in response to CS. Targeted disruption of Glrx1 leads to increased lung proinflammatory response, which is associated with NF-κB activation through the differential regulation of IKKs, including glutathionylation and phosphorylation in response to CS exposure. Glrx1 deficiency leads to increased IKKα and IKKβ activation in response to CS associated with S-glutathionylation. IKKβ-S-glutathionylation leads to its inactivation and hence inhibition of NF-κB (dotted lines), whereas posttranslational modifications (S-glutathionylation and phosphorylation) on IKKα cause NF-κB activation and chromatin modifications (histone acetylation) on proinflammatory genes. IKKα and IKKβ modifications are reversible, and the inflammatory pathway is predominantly mediated by IKKβ.
Paper: Glutaredoxin 1 regulates cigarette smoke-mediated lung inflammation through differential modulation of IκB kinases in mice: impact on histone acetylation. Sangwoon Chung, et al. Am J Physiol Lung Cell Mol Physiol. 2010 Aug;299(2):L192-L203. PMC2928604, Fig. 8
Pathway figure: Schematic diagram for the role of Glrx1 in regulation of IKKA and IKKB in response to CS
